Heterolactic fermentation in Lacticaseibacillus casei
Subsystem of Koduru2022 - Lactobacillus casei LC5 (BioModels MODEL2210190003), a genome-scale metabolic model of Lacticaseibacillus casei. It holds 12 reactions and 15 genes.

- Acetate + ATP ⇌ Acetyl phosphate + ADP in the cytosol. acetate kinase (EC 2.7.2.1), encoded by COBRAProtein49 or COBRAProtein50.
- Phosphate + D-Xylulose 5-phosphate ⇌ Acetyl phosphate + Glyceraldehyde 3-phosphate + H2O in the cytosol. phosphoketolase, encoded by COBRAProtein657 and COBRAProtein658.
- Fumarate + H2O ⇌ L-Malate in the cytosol. fumarase (EC 4.2.1.2), encoded by COBRAProtein221.
- H+ + L-Malate → CO2 + L-Lactate in the cytosol. malolactic enzyme (EC 4.1.1.101), encoded by COBRAProtein344.
- L-Malate + NAD+ → CO2 + NADH + Pyruvate in the cytosol. malic enzyme (NAD), encoded by COBRAProtein656.
- D-Glucose 6-phosphate + NADP+ ⇌ 6-phospho-D-glucono-1,5-lactone + H+ + NADPH in the cytosol. glucose 6-phosphate dehydrogenase (EC 1.1.1.49), encoded by COBRAProtein227.
- 6-phospho-D-glucono-1,5-lactone + H2O → 6-Phospho-D-gluconate + H+ in the cytosol. 6-phosphogluconolactonase (EC 3.1.1.31), encoded by COBRAProtein414.
- 6-Phospho-D-gluconate + NADP+ → CO2 + NADPH + D-Ribulose 5-phosphate in the cytosol. phosphogluconate dehydrogenase (EC 1.1.1.44), encoded by COBRAProtein297 or COBRAProtein296.
- D-Ribulose 5-phosphate ⇌ D-Xylulose 5-phosphate in the cytosol. ribulose 5-phosphate 3-epimerase (EC 5.1.3.1), encoded by COBRAProtein481 or COBRAProtein482 or COBRAProtein480.
- beta-D-glucose 6-phosphate + NADP+ ⇌ 6-phospho-D-glucono-1,5-lactone + H+ + NADPH in the cytosol. beta-D-Glucose-6-phosphate:NADP+ 1-oxoreductase (EC 1.1.1.49), encoded by COBRAProtein227.
- Fumarate + Menaquinol 7 → Menaquinone 7 + Succinate in the cytosol. succinate dehydrogenase (menaquinone 7), encoded by COBRAProtein635.
- D-Fructose 6-phosphate + Phosphate → Acetyl phosphate + D-Erythrose 4-phosphate + H2O in the cytosol. phosphoketolase, encoded by COBRAProtein657.